ddx6 (ZFIN:ZDB-GENE-070912-83)
Organism: Danio rerio
Type: Gene Ontology causal activity model

Annotated activities:
- ddx6 acts causally upstream of or within response to heat [genetic interaction: PMID 27489304]
- ddx6 acts causally upstream of or within cytoplasmic stress granule assembly [mutant phenotype: PMID 27489304]
Other statements:
- ddx6 (located in cytoplasmic ribonucleoprotein granule) [direct assay: PMID 27489304]